EC 3.4.24.49: bothropasin (BRENDA)
Reaction: Cleavage of His5-/-Leu, His10-/-Leu, Ala14-/-Leu, Tyr16-/-Leu and Phe24-/-Phe in insulin B chain
Class: Hydrolases > Acting on peptide bonds (peptidases) > Metalloendopeptidases
Synonyms: Proteinase, Bothrops jararaca venom metallo-, SVMP, snake venom metalloproteinase, Bothrops jararaca snake venom metalloproteinase, HF3

Protein:
- Bothrops jararaca [Mandelbaum 2004, Oliveira 2010]
- adults of both sexes, 100-300 g; Bothrops jararaca [Carneiro 2006]
- jararaca snake; Bothrops jararaca [Mandelbaum 1982]
- O93523; Bothrops jararaca [Muniz 2008, Oliveira 2009]
- Q98UF9; Bothrops jararaca [Paes Leme 2012]
- Q9PRP9; Echis carinatus [Srinivasa 2014]

Natural substrates and products:
- comparison of hemorrhagic, caseinolytic and fibrinogenolytic activities of metalloproteinases HF3, bothropasin, the DC protein and metalloproteinase BJ-PI. Hemorrhagic activity of bothropasin is 0.006 mg to produce a hemorrhagic area of 1 cm2. Fibrinogenolytic activity of bothropasin is 9.8 units/mg; Bothrops jararaca [Oliveira 2009]
- Fibrin + H2O -> ? (the enzyme specifically cleaves the alpha-polymer and alpha-chain of the fibrin molecule, in contrast gamma-gamma dimer and beta-chain of the fibrin are found to be resistant to the enzyme); Echis carinatus [Srinivasa 2014]
- Fibrinogen + H2O -> ?; Echis carinatus [Srinivasa 2014]
- Fibronectin + H2O -> ?; Bothrops jararaca, Echis carinatus [Paes Leme 2012, Srinivasa 2014]

Substrates and products:
- bothropasin degradation profiles of fibrinogen, fibronectin, vitronectin, von Willebrand factor, collagens IV and VI, laminin and Matrigel in comparison to the other three snake venom metalloproteinases of Bothrops jararaca, binding to plasma and extracellular matrix proteins, overview. Collagen I is degraded only by bothropasin; Bothrops jararaca [Oliveira 2010]
- casein + H2O -> ?; Echis carinatus [Srinivasa 2014]
- casein + H2O -> ? (enzyme stabilized by CaCl2); Bothrops jararaca [Mandelbaum 2004]
- casein + H2O -> hydrolyzed casein (endopeptidase); Bothrops jararaca [Mandelbaum 1982]
- collagen I + H2O -> ?; Bothrops jararaca [Oliveira 2010]
- Collagen IV + H2O -> ?; Bothrops jararaca [Oliveira 2010]
- collagen VI + H2O -> ? (from human placenta); Bothrops jararaca [Oliveira 2010]
- Fibrin + H2O -> ?; Bothrops jararaca [Mandelbaum 2004]
- Fibrinogen + H2O -> ?; Bothrops jararaca [Oliveira 2010]
- fibrinogen -> ?; Bothrops jararaca [Mandelbaum 2004]
- fibrinonectin + H2O -> ? (from human plasma); Bothrops jararaca [Oliveira 2010]
- fibronectin -> ?; Bothrops jararaca [Mandelbaum 2004]
- Gelatin + H2O -> ?; Echis carinatus [Srinivasa 2014]
- gelatin -> ?; Bothrops jararaca [Mandelbaum 2004]
- Insulin B-chain + H2O -> Hydrolyzed insulin B-chain (cleavage of His5-Leu, His10-Leu, Ala14-Leu, Tyr16-Leu and Phe24-Phe); Bothrops jararaca [Mandelbaum 1982]
- Matrigel + H2O -> ?; Bothrops jararaca [Oliveira 2010]
- type I collagen -> ?; Bothrops jararaca [Mandelbaum 2004]
- Vitronectin + H2O -> ? (from human plasma); Bothrops jararaca [Oliveira 2010]
- von Willebrand factor + H2O -> ?; Bothrops jararaca [Oliveira 2010]

Metals and ions:
- Ca2+ (1 mM required for maximal activity); Bothrops jararaca [Mandelbaum 1982]

Inhibitors (-):
- 1,10-phenanthroline (by 2 mM); Bothrops jararaca [Mandelbaum 2004]
- DTT (by 2 mM); Bothrops jararaca [Mandelbaum 2004]
- EDTA (by 2 mM); Bothrops jararaca [Mandelbaum 2004]
- EDTA (complete inhibition); Bothrops jararaca [Mandelbaum 1982]
- EGTA (by 2 mM); Bothrops jararaca [Mandelbaum 2004]
- EGTA (complete inhibition); Bothrops jararaca [Mandelbaum 1982]
- oxalate (85% inhibition, restorage of 85% of activity by removal of oxalate by addition of Ca2+); Bothrops jararaca [Mandelbaum 1982]

Function:
- role of the non-catalytic domains of snake venom metalloproteinases, interaction of four snake venom metalloproteinases of different domain compositions and glycosylation levels, from Bothrops jararaca venom, with plasma and extracellular matrix proteins, overview; Bothrops jararaca [Oliveira 2010]
- physiological function (haemorrhagic effect of bothropasin on mouse skin, overview); Bothrops jararaca [Oliveira 2010]
- physiological function (in the enzyme-treated mouse skin there is evidence of degradation of extracellular matrix (collagens and proteoglycans), cytosolic, cytoskeleton, and plasma protein as well as activation of collagenase); Bothrops jararaca [Paes Leme 2012]

Localisation:
- inside secretory vesicles and lumina; Bothrops jararaca [Carneiro 2006]

Source tissue:
- venom; Bothrops jararaca, Echis carinatus [Mandelbaum 1982, Mandelbaum 2004, Oliveira 2009, Paes Leme 2012, Srinivasa 2014]
- venom gland; Bothrops jararaca [Carneiro 2006]

Post-translational modification:
- glycoprotein (N-deglycosylation causes loss of structural stability of bothropasin); Bothrops jararaca [Oliveira 2010]

Subunits:
- bothropasin is aof P-III class and has a minor carbohydrate moiety and disintegrin-like/cysteine-rich domains; Bothrops jararaca [Oliveira 2010]
- monomer (x * 37300, Bothrops jararaca, SDS-PAGE in presence of EDTA, x * 48000, Bothrops jararaca, SDS-PAGE); Bothrops jararaca [Mandelbaum 1982]

Molecular weight:
- 37300 Da (Bothrops jararaca, sedimentation equilibrium centrifugation in presence of EDTA); Bothrops jararaca [Mandelbaum 1982]
- 37300 Da (denatured and reduced protein in the presence of EDTA, SDS-PAGE, sedimentation equilibrium); Bothrops jararaca [Mandelbaum 2004]
- 48000 Da (SDS-PAGE); Bothrops jararaca [Mandelbaum 2004]
- 48000 Da (x * 37300, Bothrops jararaca, SDS-PAGE in presence of EDTA, x * 48000, Bothrops jararaca, SDS-PAGE); Bothrops jararaca [Mandelbaum 1982]
- 49870 Da (Bothrops jararaca, sedimentation equilibrium centrifugation in presence of 6 M guanidine-HCl and 0.1 M 2-mercaptoethanol); Bothrops jararaca [Mandelbaum 1982]
- 49870 Da (sedimentation equilibrium); Bothrops jararaca [Mandelbaum 2004]

pH optimum:
- 7 (assay at); Bothrops jararaca [Mandelbaum 1982]
- 7.5 (assay at); Bothrops jararaca [Oliveira 2010]
- 8.8; Bothrops jararaca [Mandelbaum 2004]

Temperature optimum:
- 20 °C (assay at); Bothrops jararaca [Mandelbaum 1982]
- 37 °C (assay at); Bothrops jararaca [Oliveira 2010]

Stability:
- Ca2+ stabilizes; Bothrops jararaca [Mandelbaum 1982]
- N-deglycosylation causes loss of structural stability of bothropasin; Bothrops jararaca [Oliveira 2010]

Crystal structure:
- in complex with the inhibitor POL647. The catalytic domain consists of a scaffold of two subdomains organized similarly to those described for other snake venom metalloproteinases, including the zinc and calcium-binding sites. The free cysteine residue Cys189 is located within a hydrophobic core and it is not available for disulfide bonding or other interactions. There is no identifiable secondary structure for the disintegrin domain, instead it is composed mostly of loops stabilized by seven disulfide bonds and by two calcium ions. The ECD region is in a loop and is structurally related to the RGD region of RGD disintegrins. The ECD motif is stabilized by the Cys277-Cys310 disulfide bond between the disintegrin and cysteine-rich domains and by one calcium ion. The side chain of Glu276 of the ECD motif is exposed to solvent and free to make interactions. The hyper-variable region described for other PIII snake venom metalloproteinases in the cysteine-rich domain, presents a well-conserved sequence in bothropasin; Bothrops jararaca [Muniz 2008]

Purification:
- 7fold; Bothrops jararaca [Mandelbaum 2004]
- partial; Bothrops jararaca [Mandelbaum 1982]
- simplified procedure for the isolation of metalloproteinases HF3, bothropasin, the DC protein and metalloproteinase BJ-PI; Bothrops jararaca [Oliveira 2009]

Application:
- medicine (local tissue damage after snakebite, causes hemorrhage followed by myonecrosis and arterial necrosis after intramuscular injection of doses of 0.02 mg in mice, myonecrosis is still observed with lower doses down to 0.001 mg); Bothrops jararaca [Mandelbaum 2004]
- medicine (secretory cells of venom gland can be a good in vitro apparatus to produce venom, assemblage of isolated cells into acini that grow in size up to 21 days, instead of adhering to the substrate, source for all pharmacological and biotechnological studies, as well as providing an improved avenue for treatments of snakebites, venom detection and quantification after 2 weeks only in culture devoid of Bothrops jararaca serum); Bothrops jararaca [Carneiro 2006]

Names used:
- Bothrops jararaca snake venom metalloproteinase; Bothrops jararaca [Oliveira 2010]
- HF3; Bothrops jararaca [Paes Leme 2012]
- snake venom metalloproteinase; Echis carinatus [Srinivasa 2014]
- SVMP; Bothrops jararaca, Echis carinatus [Paes Leme 2012, Srinivasa 2014]

References:
[Mandelbaum 1982] Mandelbaum, F.R.; Reichel, A.P.; Assakura, M.T. Isolation and characterization of a proteolytic enzyme from the venom of the snake Bothrops jararaca (Jararaca) (1982), Toxicon, 20, 955-972.
[Mandelbaum 2004] Mandelbaum, F.R.; Assakura, M.T.; Reichl, A.P.; Serrano, S.M. Bothropasin (2004), Handbook Of Proteolytic Enzymes(Barrett,A. J. ,Rawlings,N. D. ,Woessner,J. F. ,Eds. )Academic Press, 1, 658-659.
[Carneiro 2006] Carneiro, S.M.; Zablith, M.B.; Kerchove, C.M.; Moura-da-Silva, A.M.; Quissell, D.O.; Markus, R.P.; Yamanouye, N. Venom production in long-term primary culture of secretory cells of the Bothrops jararaca venom gland (2006), Toxicon, 47, 87-94.
[Muniz 2008] Muniz, J.R.; Ambrosio, A.L.; Selistre-de-Araujo, H.S.; Cominetti, M.R.; Moura-da-Silva, A.M.; Oliva, G.; Garratt, R.C.; Souza, D.H. The three-dimensional structure of bothropasin, the main hemorrhagic factor from Bothrops jararaca venom: insights for a new classification of snake venom metalloprotease subgroups (2008), Toxicon, 52, 807-816.
[Oliveira 2009] Oliveira, A.K.; Paes Leme, A.F.; Assakura, M.T.; Menezes, M.C.; Zelanis, A.; Tashima, A.K.; Lopes-Ferreira, M.; Lima, C.; Camargo, A.C.; Fox, J.W.; Serrano, S.M. Simplified procedures for the isolation of HF3, bothropasin, disintegrin-like/cysteine-rich protein and a novel P-I metalloproteinase from Bothrops jararaca venom (2009), Toxicon, 53, 797-801.
[Oliveira 2010] Oliveira, A.K.; Paes Leme, A.F.; Asega, A.F.; Camargo, A.C.; Fox, J.W.; Serrano, S.M. New insights into the structural elements involved in the skin haemorrhage induced by snake venom metalloproteinases (2010), Thromb. Haemost., 104, 485-497.
[Paes Leme 2012] Paes Leme, A.; Sherman, N.; Smalley, D.; Sizukusa, L.; Oliveira, A.; Menezes, M.; Fox, J.; Serrano, S. Hemorrhagic activity of HF3, a snake venom metalloproteinase: Insights from the proteomic analysis of mouse skin and blood plasma (2012), J. Proteome Res., 11, 279-291.
[Srinivasa 2014] Srinivasa, V.; Sundaram, M.; Anusha, S.; Hemshekhar, M.; Nayaka, S.; Kemparaju, K.; Basapp, B.; Girish, K.; Rangappa, K. Novel apigenin based small molecule that targets snake venom metalloproteases (2014), PLoS ONE, 9, e106364.